Pathway: spermidine biosynthesis
Organism: Salmonella dublin (strain CT_02021853)

Class: Amine and polyamine biosynthesis

Sub-pathway: spermidine from putrescine
Step 1 of 1: Polyamine aminopropyltransferase, gene speE (SeD_A0181), UniProt B5FIB4, EC 2.5.1.16
  S-adenosyl 3-(methylsulfanyl)propylamine + putrescine = S-methyl-5'-thioadenosine + spermidine + H(+) [RHEA:12721]
  Location: Cytoplasm
  Function: Catalyzes the irreversible transfer of a propylamine group from the amino donor S-adenosylmethioninamine (decarboxy-AdoMet) to putrescine (1,4-diaminobutane) to yield spermidine.
  Evidence for the pathway: by sequence model
